Relations of Homo sapiens N(2)-acetyl-L-ornithine in Recon X, through Pathway Commons
The pairs below are inferred automatically from reactions and complexes. Any citations are for those, not for the pair itself.

N(2)-acetyl-L-ornithine is used to produce acetate [PMID 2006156]; ornithine [PMID 2006156].